Target: TXNDC12
Organism: Homo sapiens
Identifier: O95881
Protein name: Thioredoxin domain-containing protein 12

Regulation collected from pathway and interaction resources:
AR (Androgen receptor) regulates transcription of TXNDC12 [HTRIdb; PMID 20610535]
FOXP3 (Forkhead box protein P3) regulates transcription of TXNDC12 [HTRIdb; PMID 20554955]
Binding partners, no direction known: SGTB [HuRI, IntAct; PMID 25416956, 32296183]

Intercellular roles and location: intracellular